MNXR95043: Xenobiotic transport

Reaction: 4-nitrophenol [side 1] = 4-nitrophenol [side 2]
Mass and charge balanced. Transport between compartments.
Compounds:
- 4-nitrophenol (MNXM526; chebi:57917), C6H4NO3, charge -1, SMILES O=[N+]([O-])C1=CC=C([O-])C=C1

The same reaction in each source database:
- BiGG 4NPHte (Xenobiotic transport): 4-Nitrophenol [cytosol] = 4-Nitrophenol [extracellular]
- BiGG EX_4nph_e (4-Nitrophenol exchange): 4-Nitrophenol [model boundary] = 4-Nitrophenol [extracellular]
- VMH 4NPHte: 4-nitrophenolate [extracellular] => 4-nitrophenolate [cytosol]
